EC 1.2.1.48: long-chain-aldehyde dehydrogenase (BRENDA) (part 2 of 2)
Reaction: a long-chain aldehyde + NAD+ + H2O = a long-chain carboxylate + NADH + 2 H+

Protein in Simmondsia chinensis: jojoba [Moreau 1981, Moreau 1979]
Natural substrates and products in Simmondsia chinensis: long-chain aldehyde + NAD+ -> ? [Moreau 1981]; long-chain aldehyde + NAD+ -> ? (mobilization of intracellular wax esters in the cotyledon during germination) [Moreau 1979]
Substrates and products in Simmondsia chinensis: decanal + NAD+ + H2O -> decanoic acid + NADH [Moreau 1981, Moreau 1979]; dodecanal + NAD+ + H2O -> dodecanoic acid + NADH [Moreau 1981]; hexadecanal + NAD+ + H2O -> hexadecanoic acid + NADH [Moreau 1981, Moreau 1979]; long-chain aldehyde + NAD+ + H2O -> long-chain acid anion + NADH [Moreau 1981, Moreau 1979]; not: acetaldehyde [Moreau 1981, Moreau 1979]; tetradecanal + NAD+ + H2O -> tetradecanoic acid + NADH [Moreau 1981, Moreau 1979]; dodecanal + NAD+ + H2O -> dodecanoic acid + NADH (best substrate) [Moreau 1979]
Cofactors in Simmondsia chinensis: NAD+ (NAD+ is a much better electron acceptor than NADP+, FAD or flavin mononucleotide) [Moreau 1981, Moreau 1979]
Metals and ions in Simmondsia chinensis: Mn2+ (1 mM causes 24% increase in activity) [Moreau 1981, Moreau 1979]; CaCl2, MgCl2, NaCl and KCl at concentration of 1 mM exert little effect [Moreau 1981]
Activators (+) in Simmondsia chinensis: dithiothreitol (5 mM causes 58% increase in activity) [Moreau 1981, Moreau 1979]
Inhibitors (-) in Simmondsia chinensis: Cu2+ (1 mM causes 60% inhibition) [Moreau 1981, Moreau 1979]; p-chloromercuribenzoate (0.1 mM causes complete inhibition) [Moreau 1981, Moreau 1979]
KM in Simmondsia chinensis: 0.004 mM for decyl aldehyde [Moreau 1981, Moreau 1979]; 0.25 mM for NAD+ [Moreau 1981, Moreau 1979]
Localisation in Simmondsia chinensis: membrane (localized primarily in the membrane of wax bodies) [Moreau 1981, Moreau 1979]; membrane (also present in other cellular membranes) [Moreau 1979]
Source tissue in Simmondsia chinensis: seed (activity absent from dry seed) [Moreau 1981]; seed (increases during germination) [Moreau 1981]; seed (cotyledons) [Moreau 1979]
pH optimum in Simmondsia chinensis: 9 [Moreau 1981, Moreau 1979]
pH range in Simmondsia chinensis: 6.5-10 (pH 6.5: about 25% of activity maximum, pH 10: about 75% of activity maximum) [Moreau 1979]
Thermal stability in Simmondsia chinensis: 55 °C (30 min, 80% loss of activity) [Moreau 1981, Moreau 1979]
Storage in Simmondsia chinensis: frozen, several months [Moreau 1981, Moreau 1979]

Protein in Rattus norvegicus: studied in [Demozay 2004, Keller 2010]
Natural substrates and products in Rattus norvegicus: the enzyme plays an important role in insulin action and is deregulated in states associated with altered insulin signaling [Demozay 2004]; cis,cis-9,12-octadecadienal + NAD+ + H2O -> cis,cis-9,12-octadecadienoic acid + NADH (major substrate) [Keller 2010]; long-chain aldehyde + NAD+ + H2O -> long-chain carboxylate + NADH [Keller 2010]
Substrates and products in Rattus norvegicus: pyrenedecanal + NAD+ + H2O -> pyrenedecanoic acid + NADH [Keller 2010]
Cofactors in Rattus norvegicus: NAD+ [Keller 2010]
Localisation in Rattus norvegicus: microsome [Keller 2010]
Source tissue in Rattus norvegicus: liver [Demozay 2004, Keller 2010]; white adipose tissue [Demozay 2004]
Subunits in Rattus norvegicus: homodimer (2 * 55000, SDS-PAGE) [Keller 2010]
Molecular weight in Rattus norvegicus: 55000 Da (2 * 55000, SDS-PAGE) [Keller 2010]
Cloning in Rattus norvegicus: expressed in Escherichia coli [Keller 2010]
Purification in Rattus norvegicus: Strep-tag affinity chromatography and AMP-Sepharose column chromatography [Keller 2010]
Names used in Rattus norvegicus: FALDH [Demozay 2004]; ALDH3A2 [Keller 2010]; fatty aldehyde dehydrogenase [Keller 2010]

Protein in Staphylococcus aureus: studied in [Tao 2020]
Substrates and products in Staphylococcus aureus: 4,4'-diapolycopendial + NAD+ + H2O -> 4,4'-diapolycopen-4'-al-4-oic acid + NADH + H+ [Tao 2020]; benzaldehyde + NAD+ + H2O -> benzoate + NADH + 2 H+ [Tao 2020]
Cofactors in Staphylococcus aureus: NAD+ [Tao 2020]
Variants in Staphylococcus aureus: C244S (the mutant shows about 90% reduction in catalytic efficiency with benzaldehyde and no activity with 4,4'-diapolycopendial compared to the wild type enzyme) [Tao 2020]; F456A (the mutant shows about 50% reduction in catalytic efficiency with 4,4'-diapolycopendial compared to the wild type enzyme) [Tao 2020]; F456A/F457A (the mutant shows about 15% reduction in catalytic efficiency with benzaldehyde and no activity with 4,4'-diapolycopendial compared to the wild type enzyme) [Tao 2020]; F457A (the mutant shows about 40% reduction in catalytic efficiency with 4,4'-diapolycopendial compared to the wild type enzyme) [Tao 2020]; K449E (the mutant shows slight reduction in catalytic efficiency with benzaldehyde and no activity with 4,4'-diapolycopendial compared to the wild type enzyme) [Tao 2020]; Y92A (the mutant shows slight reduction in catalytic efficiency with benzaldehyde and no activity with 4,4'-diapolycopendial compared to the wild type enzyme) [Tao 2020]
Subunits in Staphylococcus aureus: homodimer (2 * 51700, calculated from amino acid sequence) [Tao 2020]
Molecular weight in Staphylococcus aureus: 100000 Da (gel filtration) [Tao 2020]
Crystal structure in Staphylococcus aureus: apo- and holoenzyme forms of mutant C244S, sitting drop vapor diffusion method, using 40% (w/v) PEG400, 200 mM MgSO4, 100 mM MES, pH 5.5 for the apoenzyme and 1 M Li2SO4, 100 mM cacodylate trihydrate, pH 6.0 for the holoenzyme [Tao 2020]
Cloning in Staphylococcus aureus: expressed in Escherichia coli BL21(DE3) cells [Tao 2020]
Purification in Staphylococcus aureus: Ni-NTA column chromatography, Mono Q column chromatography, and Superdex 200 gel filtration [Tao 2020]
Names used in Staphylococcus aureus: ALDH [Tao 2020]

Protein in Vibrio harveyi: studied in [Meighen 1976, Ahvazi 2000, Croteau 1996]
Natural substrates and products in Vibrio harveyi: long-chain aldehyde + NAD+ -> ? (enzyme is a functional part of the bioluminescent system) [Meighen 1976]
Substrates and products in Vibrio harveyi: decanal + NAD+ + H2O -> decanoic acid + NADH [Meighen 1976]; dodecanal + NAD+ + H2O -> dodecanoic acid + NADH (best substrate) [Meighen 1976]; heptanal + NAD+ + H2O -> heptanoic acid + NADH [Meighen 1976]; long-chain aldehyde + NAD+ + H2O -> long-chain acid anion + NADH [Meighen 1976, Ahvazi 2000]; not: acetaldehyde [Meighen 1976]; not: pentanal [Meighen 1976]; not: propionaldehyde [Meighen 1976]; nonanal + NAD+ + H2O -> nonanoic acid + NADH + H+ [Meighen 1976]; octanal + NAD+ + H2O -> octanoic acid + NADH + H+ [Meighen 1976]
Cofactors in Vibrio harveyi: NAD+ [Meighen 1976]; NADP+ (very high specificity and affinity, the residue Arg-210 contributes to the high cofactor affinity through a pi stacking interaction with the adenine ring system of the cofactor) [Ahvazi 2000]
Thermal stability in Vibrio harveyi: 37 °C (t1/2: 5 min, 100% loss of activity after 60 min) [Meighen 1976]
Crystal structure in Vibrio harveyi: using the hanging drop vapor diffusion technique and iterative seeding techniques [Croteau 1996]

Protein in Marinobacter nauticus: studied in [Bertram 2017]
Substrates and products in Marinobacter nauticus: decanal + NAD+ + H2O -> decanoate + NADH + 2 H+ [Bertram 2017]; dodecanal + NAD+ + H2O -> dodecanoate + NADH + 2 H+ [Bertram 2017]; hexadecanal + NAD+ + H2O -> hexadecanoate + NADH + 2 H+ [Bertram 2017]; oleyl aldehyde + NAD+ + H2O -> oleate + NADH + 2 H+ [Bertram 2017]; palmitoleyl aldehyde + NAD+ + H2O -> palmitoleate + NADH + 2 H+ [Bertram 2017]; tetradecanal + NAD+ + H2O -> tetradecanoate + NADH + 2 H+ [Bertram 2017]
Cofactors in Marinobacter nauticus: NAD+ [Bertram 2017]
Subunits in Marinobacter nauticus: homodimer [Bertram 2017]
Crystal structure in Marinobacter nauticus: sitting drop vapor diffusion method, using 0.2 M NH4H2PO4, 50% [v/v] 2-methyl-2,4-pentanediol, 0.1 M Tris pH 8.5 [Bertram 2017]
Cloning in Marinobacter nauticus: expressed in Escherichia coli BL21(DE3) cells [Bertram 2017]
Purification in Marinobacter nauticus: metal affinity column chromatography [Bertram 2017]
Names used in Marinobacter nauticus: FAldDH [Bertram 2017]

Protein in Candida tropicalis: studied in [Yamada 1980, Ueda 1990]
Natural substrates and products in Candida tropicalis: long-chain aldehyde + NAD+ -> ? (in microsomes and mitochondria: provides long-chain fatty acids to be utilized for lipid synthesis) [Yamada 1980, Ueda 1990]; long-chain aldehyde + NAD+ -> ? (in peroxisomes: provides long-chain fatty acids to be degraded via beta-oxidation to yield energy and cell constituents) [Yamada 1980, Ueda 1990]
Substrates and products in Candida tropicalis: long-chain aldehyde + NAD+ + H2O -> long-chain acid anion + NADH [Yamada 1980, Ueda 1990]
Cofactors in Candida tropicalis: NAD+ [Yamada 1980, Ueda 1990]
Specific activity in Candida tropicalis: 0.00879 µmol/min/mg (glucose-grown cell) [Yamada 1980, Ueda 1990]; 0.098 µmol/min/mg (alkane-grown cell) [Yamada 1980, Ueda 1990]; 0.0932 µmol/min/mg (stearyl alcohol-grown cell) [Ueda 1990]
Localisation in Candida tropicalis: microbody [Yamada 1980]; microsome [Yamada 1980, Ueda 1990]; mitochondrion [Yamada 1980, Ueda 1990]; peroxisome [Yamada 1980, Ueda 1990]

Protein in Cricetulus griseus: studied in [Kitamura 2017]
Substrates and products in Cricetulus griseus: 2-hydroxyhexadecanal + NAD+ + H2O -> 2-hydroxyhexadecanoic acid + NADH + 2 H+ [Kitamura 2017]; pentadecanal + NAD+ + H2O -> pentadecanoic acid + NADH + 2 H+ [Kitamura 2017]
Cofactors in Cricetulus griseus: NAD+ [Kitamura 2017]
Function in Cricetulus griseus: metabolism (the enzyme is involved in the first oxidation reaction of the phytosphingosine degradation pathway) [Kitamura 2017]
Localisation in Cricetulus griseus: endoplasmic reticulum [Kitamura 2017]; peroxisome [Kitamura 2017]
Source tissue in Cricetulus griseus: CHO-K1 cell [Kitamura 2017]
Names used in Cricetulus griseus: ALDH3A2 [Kitamura 2017]

Protein in Candida albicans: studied in [Jenkins 1983]
Substrates and products in Candida albicans: long-chain aldehyde + NAD+ + H2O -> long-chain acid anion + NADH [Jenkins 1983]
Inhibitors (-) in Candida albicans: Triton X-100 (at a final concentration of 0.01%) [Jenkins 1983]
Localisation in Candida albicans: microbody [Jenkins 1983]; microsome [Jenkins 1983]; mitochondrion [Jenkins 1983]; multilocational [Jenkins 1983]; spheroplast [Jenkins 1983]

Protein in Yarrowia lipolytica: studied in [Ueda 1990]
Natural substrates and products in Yarrowia lipolytica: long-chain aldehyde + NAD+ -> ? (in microsomes and mitochondria: provides long-chain fatty acids to be utilized for lipid synthesis) [Ueda 1990]; long-chain aldehyde + NAD+ -> ? (in peroxisomes: provides long-chain fatty acids to be degraded via beta-oxidation to yield energy and cell constituents) [Ueda 1990]
Substrates and products in Yarrowia lipolytica: long-chain aldehyde + NAD+ + H2O -> long-chain acid anion + NADH [Ueda 1990]
Cofactors in Yarrowia lipolytica: NAD+ [Ueda 1990]
Localisation in Yarrowia lipolytica: microsome [Ueda 1990]; mitochondrion [Ueda 1990]; peroxisome [Ueda 1990]

Protein in Acinetobacter sp. M-1: studied in [Ishige 2000]
Substrates and products in Acinetobacter sp. M-1: benzaldehyde + NAD+ + H2O -> benzoate + NADH + H+ (66% activity toward tetradecanal) [Ishige 2000]; long-chain aldehyde + NAD+ + H2O -> long-chain acid anion + NADH [Ishige 2000]; not: acetaldehyde [Ishige 2000]; not: propionaldehyde [Ishige 2000]; tetradecanal + NAD+ + H2O -> tetradecanoic acid + NADH (highest activity) [Ishige 2000]

Protein in Geobacillus thermoleovorans B23: Q9FAB1 [Kato 2009]
Natural substrates and products in Geobacillus thermoleovorans B23: acetaldehyde + NAD+ + H2O -> acetate + NADH + H+ [Kato 2009]; benzaldehyde + NAD+ + H2O -> benzoate + NADH + H+ [Kato 2009]; enzyme has high activity against aliphatic long-chain aldehydes such as tetradecanal, Bt-Aldh represents thermophilic aldehyde dehydrogenases responsible for degradation of long-chain alkanes [Kato 2009]; octanal + NAD+ + H2O -> octanoate + NADH + H+ [Kato 2009]
Substrates and products in Geobacillus thermoleovorans B23: enzyme displays high activity against aliphatic long-chain aldehydes such as tetradecanal [Kato 2009]

References:
[Moreau 1981] Moreau, R.A.; Huang, A.H.C. Enzymes of wax ester catabolism in jojoba (1981), Methods Enzymol., 71, 804-813.
[Yamada 1980] Yamada, T.; Nawa, H.; Kawamoto, S.; Tanaka, A.; Fukui, S. Subcellular localization of long-chain alcohol dehydrogenase and aldehyde dehydrogenase in n-alkane-grown Candida tropicalis (1980), Arch. Microbiol., 128, 145-151.
[Moreau 1979] Moreau, R.A.; Huang, A.H.C. Oxidation of fatty alcohol in the cotyledons of jojoba seedlings (1979), Arch. Biochem. Biophys., 194, 422-430.
[Jenkins 1983] Jenkins, R.O.; Cartledge, T.G.; Lloyd, D. Subcellular fractionation of Candida stellatoidea after growth with glucose or n-hexadecane (1983), J. Gen. Microbiol., 129, 1171-1185.
[Meighen 1976] Meighen, E.A.; Bogacki, I.G.; Bognar, A.; Michaliszyn, G.A. Induction of fatty aldehyde dehydrogenase activity during the development of bioluminescence in Beneckea harveyi (1976), Biochem. Biophys. Res. Commun., 69, 423-430.
[Ueda 1990] Ueda, M.; Tanaka, A. Long-chain aldehyde dehydrogenase of Candida Yeast (1990), Methods Enzymol., 188, 176-178.
[Ishige 2000] Ishige, T.; Tani, A.; Sakai, Y.; Kato, N. Long-chain aldehyde dehydrogenase that participates in n-alkane utilization and wax ester synthesis in Acinetobacter sp. strain M-1 (2000), Appl. Environ. Microbiol., 66, 3481-3486.
[Ahvazi 2000] Ahvazi, B.; Coulombe, R.; Delarge, M.; Vedadi, M.; Zhang, L.; Meighen, E.; Vrielink, A. Crystal structure of the NADP+-dependent aldehyde dehydrogenase from Vibrio harveyi: structural implications for cofactor specificity and affinity (2000), Biochem. J., 349, 853-861.
[Croteau 1996] Croteau, N.; Vedadi, M.; Delarge, M.; Meighen, E.; Abu-Abed, M.; Howell P.L.; Vrielink, A. Crystallization and preliminary X-ray analysis of aldehyde dehydrogenase from Vibrio harveyi (1996), Protein Sci., 5, 2130-2132.
[Demozay 2004] Demozay, D.; Rocchi, S.; Mas, J.C.; Grillo, S.; Pirola, L.; Chavey, C.; Van Obberghen, E. Fatty aldehyde dehydrogenase: potential role in oxidative stress protection and regulation of its gene expression by insulin (2004), J. Biol. Chem., 279, 6261-6270.
[Kato 2009] Kato, T.; Miyanaga, A.; Kanaya, S.; Morikawa, M. Gene cloning and characterization of an aldehyde dehydrogenase from long-chain alkane-degrading Geobacillus thermoleovorans B23 (2009), Extremophiles, 14, 33-39.
[Keller 2010] Keller, M.; Watschinger, K.; Golderer, G.; Maglione, M.; Sarg, B.; Lindner, H.; Werner-Felmayer, G.; Terrinoni, A.; Wanders, R.; Werner, E. Monitoring of fatty aldehyde dehydrogenase by formation of pyrenedecanoic acid from pyrenedecanal (2010), J. Lipid Res., 51, 1554-1559.
[Bertram 2017] Bertram, J.H.; Mulliner, K.M.; Shi, K.; Plunkett, M.H.; Nixon, P.; Serratore, N.A.; Douglas, C.J.; Aihara, H.; Barney, B.M. Five fatty aldehyde dehydrogenase enzymes from Marinobacter and Acinetobacter spp. and structural insights into the aldehyde binding pocket (2017), Appl. Environ. Microbiol., 83, e00018-17 .
[Tao 2020] Tao, X.; Zhang, Z.; Zhang, X.; Li, H.; Sun, H.; Mao, Z.; Xia, W. Structural insight into the substrate gating mechanism by Staphylococcus aureus aldehyde dehydrogenase (2020), CCS Chem., 2, 946-954 .
[Kitamura 2017] Kitamura, T.; Seki, N.; Kihara, A. Phytosphingosine degradation pathway includes fatty acid alpha-oxidation reactions in the endoplasmic reticulum (2017), Proc. Natl. Acad. Sci. USA, 114, E2616-E2623 .